Arl11 (MGI:MGI:2444054)
GO-CAM causal activity model. Organism: Mus musculus.

Annotated activities:
- Arl11 acts causally upstream of or within hematopoietic progenitor cell differentiation [mutant phenotype: PMID 24029230]